MNXR187363: protein-histidine pros-kinase

Reaction: 2 H(+) (MNXM1) + ADP (MNXM40333) + N(pros)-phospho-L-histidine residue (MNXM726468) = ATP (MNXM3) + Protein-Histidines (MNXM680853)
Mass and charge balanced.
Compounds:
- H(+) (MNXM1; mnx:PROTON), H, charge 1, SMILES [H+]
- ADP (MNXM40333; chebi:456216), C10H12N5O10P2, charge -3, SMILES NC1=NC=NC2=C1N=CN2[C@@H]1O[C@H](COP(=O)([O-])OP(=O)([O-])[O-])[C@@H](O)[C@H]1O
- N(pros)-phospho-L-histidine residue (MNXM726468; chebi:64837), C6H6N3O4P*2, charge -2, SMILES [*]N[C@@H](CC1=CN=CN1P(=O)([O-])[O-])C([*])=O
- ATP (MNXM3; chebi:30616), C10H12N5O13P3, charge -4, SMILES NC1=NC=NC2=C1N=CN2[C@@H]1O[C@H](COP(=O)([O-])OP(=O)([O-])OP(=O)([O-])[O-])[C@@H](O)[C@H]1O
- Protein-Histidines (MNXM680853; seedM:cpd27934), C6H8N3O*2, charge 1, SMILES [*][NH2+][C@@H](CC1=CNC=N1)C([*])=O
EC numbers: 2.7.13.1 (protein-histidine pros-kinase)

The same reaction in each source database:
- ModelSEED rxn47278: ATP + Protein-Histidines = ADP + H+ + PTSH-PHOSPHORYLATED
